Possible Homo sapiens genes, matched automatically to the figure's text: IL1B, EEF2K, DHH, EIF4E, EEF2, EIF5A

Caption: Proposed model of p38 MAPK regulation of mRNA translation. The figure depicts pathways by which p38 in the setting of cytokine signaling has been previously shown to affect gene transcription (leftmost pathway) and mRNA translation (middle two pathways) by way of direct phosphorylation of targets (transcription factors, Mnk1/2, and eEF2K). With this study, we propose a new pathway (rightmost pathway in bold), whereby p38 regulates the activity of hypusinating enzymes (DHS and/or DHH), which subsequently control the action of eIF5A. The figure is not meant to indicate that regulation of the hypusination enzyme(s) by p38 is necessarily direct (i.e. by a phosphorylation event), because the mechanism of this regulation remains to be elucidated. eIF4E, eukaryotic translation initiation factor 4E; eEF2K, eukaryotic translation elongation factor 2 kinase.
Paper: Translational Control of Inducible Nitric Oxide Synthase by p38 MAPK in Islet β-Cells. Yurika Nishiki, et al. Mol Endocrinol. 2013 Feb;27(2):336-349. PMC3683810, Fig. 8
Pathway figure: Proposed model of p38 MAPK regulation of mRNA translation
